PTC6 (SGD:S000002133)
GO-CAM causal activity model. Organism: Saccharomyces cerevisiae S288C.

Annotated activities:
- PTC6 has [pyruvate dehydrogenase (acetyl-transferring)]-phosphatase activity; input PDA1 [PMID 18180296]
- PTC6 acts in macroautophagy [PMID 17166847]
- PTC6 acts in regulation of mitophagy [PMID 31548421]
- PTC6 acts in autophagy of mitochondrion [PMID 17166847]
- PTC6 has protein serine/threonine phosphatase activity [PMID 17002782]
Other statements:
- PTC6 (located in mitochondrial intermembrane space) [PMID 17166847]
- PTC6 (located in mitochondrial matrix) [PMID 18180296]
- PTC6 (located in mitochondrion) [PMID 24769239]